SIRPA (signal-regulatory protein alpha)
Signalling relations curated in SPIKE. Organism: Homo sapiens.

- Interacts with: IL1RAP [PMID 12483539]; CD47 (IP) [PMID 16189514]; TRIM2 (IP) [PMID 16189514]; PTPN6 (IP) [PMID 16189514]; PTPN11 [PMID 12483539]; NOL3 (IP) [PMID 16189514]